Canonical and non-canonical NFKB pathway
Systems approaches to investigate the role of NF-κB signaling in aging. Masatoshi Haga, et al. Biochem J. 2022 Jan 28;479(2):161-183. PMC8883486, F1

In the canonical nuclear factor-κB (NF-κB) essential modulator (NEMO)-dependent pathway, the inhibitor of κB (IκB) kinase (IKK) complex is activated by activated tumor necrosis factor receptor (TNFR), interleukin (IL)-1 receptor (IL1R), and Toll-like receptor (TLR)s. IKK complex activation induces proteasome-mediated proteolysis of IκB proteins and allows the NF-κB complex (p50/p65) to accumulate in the nucleus. p50/p65 dimers bind to DNA and regulate the transcription of senescence-associated secretory phenotype genes, such as IL-6 and IL-8. In the non-canonical NEMO-independent pathway, NF-κB-inducing kinase (NIK) phosphorylates IKKα and leads to the phosphorylation of p100. This process induces subsequent ubiquitination and partial degradation of p100 by the proteasome to form the NF-κB complex (p52/RelB). p52/RelB dimers enter the nucleus and regulate downstream target genes.

Text mining of the figure suggests these Homo sapiens genes: IL6, LTBR, RELB
